# Fumarate reductase flavoprotein subunit (frdA, b4154, UniProt P00363)

Organism: Escherichia coli K-12 MG1655
EC: 1.3.5.1
General function: Involved in electron carrier activity
Specific function: Two distinct, membrane-bound, FAD-containing enzymes are responsible for the catalysis of fumarate and succinate interconversion; the fumarate reductase is used in anaerobic growth, and the succinate dehydrogenase is used in aerobic growth

## Reactions
Succinic acid + Acceptor <=> Fumaric acid + Reduced acceptor
Fumaric acid + 2 Hydrogen ion + a menaquinol => Succinic acid + a menaquinone
Fumaric acid + Menaquinol 8 => Menaquinone 8 + Succinic acid

## Metabolites
2-Demethylmenaquinol 8; 2-Demethylmenaquinone 8; FAD; FADH2; Fumaric acid; Hydrogen ion; Hydroquinone; Menaquinol 8; Quinone; Succinic acid

## Gene Ontology
Function: adenyl nucleotide binding; binding; catalytic activity; electron carrier activity; FAD or FADH2 binding; nucleoside binding; oxidoreductase activity; oxidoreductase activity, acting on the CH-CH group of donors; purine nucleoside binding
Process: anaerobic respiration; cellular metabolic process; cellular respiration; electron transport chain; energy derivation by oxidation of organic compounds; generation of precursor metabolites and energy; metabolic process; oxidation reduction

## References
PMID 9278503, PMID 2668268, PMID 7610040, PMID 7037404, PMID 16738553, PMID 10373108, PMID 11850430, PMID 1856194, PMID 10535936